# SIVA1
Type: protein
Organism: Homo sapiens
Identifier: O15304
Protein name: Apoptosis regulatory protein Siva

Curated causal relations that act on it:
- ABL2 (Tyrosine-protein kinase ABL2) up-regulates SIVA1 by phosphorylation at Tyr34 (RGVCAERySQEVFEK).
  Evidence (PMID 11278261; Homo sapiens): Our results also demonstrate that mutation of the siva-1 tyr48 site abrogates the apoptotic function of siva-1 and that apoptosis induced by siva-1 is dependent on expression of kinase-active arg.